Causal activity model. Organism: Danio rerio.

1. activity of phf6 [mutant phenotype: PMID 33251223]
   is causally upstream of or within regulation of T cell differentiation in thymus [mutant phenotype: PMID 33251223]

Gene products: phf6

Model: enabled by phf6 Drer